MNXR169421: reaction in the MetaNetX namespace

Reaction: adenosine 3',5'-bisphosphate + S-butanoyl-4'-phosphopantetheine + 2 H(+) = butanoyl-CoA + H2O
Mass and charge balanced.
Compounds:
- adenosine 3',5'-bisphosphate (MNXM1103458; chebi:58343), C10H11N5O10P2, charge -4, SMILES NC1=NC=NC2=C1N=CN2[C@@H]1O[C@H](COP(=O)([O-])[O-])[C@@H](OP(=O)([O-])[O-])[C@H]1O
- S-butanoyl-4'-phosphopantetheine (MNXM163326; chebi:132011), C15H27N2O8PS, charge -2, SMILES CCCC(=O)SCCNC(=O)CCNC(=O)[C@H](O)C(C)(C)COP(=O)([O-])[O-]
- H(+) (MNXM1; mnx:PROTON), H, charge 1, SMILES [H+]
- butanoyl-CoA (MNXM1104300; chebi:57371), C25H38N7O17P3S, charge -4, SMILES CCCC(=O)SCCNC(=O)CCNC(=O)[C@H](O)C(C)(C)COP(=O)([O-])OP(=O)([O-])OC[C@H]1O[C@@H](N2C=NC3=C2N=CN=C3N)[C@H](O)[C@@H]1OP(=O)([O-])[O-]
- H2O (WATER; mnx:WATER), H2O, charge 0, SMILES [H]O[H]

The same reaction in each source database:
- Rhea 49976: butanoyl-CoA + H2O = S-butanoyl-4'-phosphopantetheine + adenosine 3',5'-bisphosphate + 2 H(+)
